Possible Homo sapiens genes, matched automatically to the figure's text: TLR8, TLR3, BTK, TLR7
Possible Mus musculus genes, matched automatically to the figure's text: Tlr8, Tlr3, Btk, Tlr7

Caption: Schematic depiction of hyperinflammatory condition and cytokine storm induced by SARS-CoV-2 infection and potential antitumor drugs to control excessive inflammation. SARS-CoV-2 infection activates macrophages, neutrophils and T lymphocytes. Macrophages and neutrophils produce and release a vast set of pro-inflammatory cytokines such as interleukin-6 (IL-6), tumor necrosis factor alpha (TNF-α), and interleukin-1 beta (IL-1β). These cytokines lead to the activation of JAK-STAT signaling pathway in normal cells and ultimately contribute to the expression of inflammatory genes, further exaggerating the inflammatory responses. Several antitumor drugs target those cytokines and their downstream signaling pathways are considered as potential antiviral agents to control cytokine storm and excessive inflammation. Besides, the upregulation of vascular endothelial growth factor (VEGF) in patients with COVID-19 exacerbates tissue hypoxia. Bevacizumab, one of the anti-angiogenic drugs, blocks the interaction of VEGF-A and its receptor, thus suppressing angiogenesis and increasing tissue perfusion. (Created with the assistance of smart.servier.com)
Paper: Revisiting potential value of antitumor drugs in the treatment of COVID-19. Wenfang Zheng, et al. Cell Biosci. 2022;12:165. PMC9526459, F2
Pathway figure: Revisiting potential value of antitumor drugs in the treatment of COVID-19
